Disopyramide Action Pathway
Source: PathBank, through Pathway Commons. Organism: Homo sapiens.
The pairs below are inferred automatically from reactions and complexes. Any citations are for those, not for the pair itself.

Network:
Each of ABCC8, ABCC9, KCNA5, KCND3, KCNE1, KCNE2, KCNH2, KCNIP2, KCNJ11, KCNJ2, KCNJ3, KCNJ4, KCNJ5, KCNJ8, KCNK1, KCNQ1 catalyses a step that precedes the step catalysed by ATP1A1, ATP1A2, ATP1A3, ATP1A4, ATP1B1, ATP1B2, ATP1B3, FXYD2 [PMID 2430951, 2477373, 2559024, 2838329, 8798450, 8918259 and 64 more]; HCN4.
Each of ALG10B, SNTA1, SNTB1, SNTB2 catalyses a step that precedes the step catalysed by ATP1A1, ATP1A2, ATP1A3, ATP1A4, ATP1B1, ATP1B2, ATP1B3, FXYD2, HCN4.
Each of ATP1A1, ATP1A2, ATP1A3, ATP1A4, ATP1B1, ATP1B2, ATP1B3, FXYD2 catalyses a step that precedes the step catalysed by ABCC8, ABCC9, KCNA5, KCND3, KCNE1, KCNE2, KCNH2, KCNIP2, KCNJ11, KCNJ2, KCNJ3, KCNJ4, KCNJ5, KCNJ8, KCNK1, KCNQ1 [PMID 2430951, 2477373, 2559024, 2838329, 8798450, 8918259 and 64 more]; ALG10B, SNTA1, SNTB1, SNTB2; DLG1, SCN5A, SCNN1A, SCNN1B, SCNN1D, SCNN1G [PMID 1309946, 1325650, 2430951, 2477373, 2559024, 2838329 and 51 more]; SLC8A1 [PMID 1374913, 2430951, 2477373, 2559024, 2838329, 8021246 and 12 more].
Each of CACNA1C, CACNA2D2, CACNB1, TRPV5 catalyses a step that precedes the step catalysed by RYR2; SLC8A1 [PMID 1309948, 1374913, 2457808, 2844759, 5961668, 6218823 and 54 more].
Each of CACNA1G, CACNA1H catalyses a step that precedes the step catalysed by RYR2, SLC8A1.
Each of DLG1, SCN5A, SCNN1A, SCNN1B, SCNN1D, SCNN1G catalyses a step that precedes the step catalysed by ATP1A1, ATP1A2, ATP1A3, ATP1A4, ATP1B1, ATP1B2, ATP1B3, FXYD2 [PMID 1309946, 1325650, 2430951, 2477373, 2559024, 2838329 and 51 more]; HCN4.
HCN4 catalyses a step that precedes the step catalysed by ABCC8, ALG10B, DLG1, KCNA5, KCND3, KCNE1, KCNE2, KCNH2, KCNIP2, KCNJ2, KCNJ3, KCNJ4, KCNJ5, KCNJ8, KCNK1, KCNQ1, SCN5A, SCNN1A, SCNN1B, SCNN1D, SCNN1G, SLC8A1, SNTA1, SNTB1, SNTB2; ABCC9, KCNJ11 [PMID 9023774, 9230439, 9452476, 9831708, 10025409, 10219239 and 55 more].
SLC8A1 catalyses a step that precedes the step catalysed by ATP1A1, ATP1A2, ATP1A3, ATP1A4, ATP1B1, ATP1B2, ATP1B3, FXYD2 [PMID 1374913, 2430951, 2477373, 2559024, 2838329, 8021246 and 12 more]; CACNA1C, CACNA2D2, CACNB1, TRPV5 [PMID 1309948, 1374913, 2457808, 2844759, 5961668, 6218823 and 54 more]; CACNA1G, CACNA1H, HCN4.
Each of ABCC8, ABCC9, KCNA5, KCND3, KCNE1, KCNE2, KCNH2, KCNIP2, KCNJ11, KCNJ2, KCNJ3, KCNJ4, KCNJ5, KCNJ8, KCNK1, KCNQ1 controls transport of the chemical potassium(1+) [PMID 9023774, 9230439, 9452476, 9831708, 10025409, 10219239 and 51 more].
Each of ALG10B, DLG1 controls transport of the chemical potassium(1+).
Each of ATP1A1, ATP1A2, ATP1A3, ATP1A4, ATP1B1, ATP1B2, ATP1B3 controls transport of the chemical sodium(1+) [PMID 2430951, 2477373, 2559024, 2838329, 8798450, 8918259 and 7 more]; potassium(1+) [PMID 2430951, 2477373, 2559024, 2838329, 8798450, 8833915 and 10 more].
Each of CACNA1C, CACNA2D2 controls transport of the chemical calcium(2+) [PMID 1309948, 2457808, 2844759, 5961668, 6218823, 7641683 and 63 more].
Each of CACNA1G, CACNA1H controls transport of the chemical calcium(2+).
Each of CACNB1, TRPV5 controls transport of the chemical calcium(2+) [PMID 1309948, 2457808, 2844759, 5961668, 6218823, 8107964 and 49 more].
FXYD2 controls transport of the chemical potassium(1+), sodium(1+) [PMID 2430951, 2477373, 2559024, 2838329, 8798450, 8918259 and 7 more].
HCN4 controls transport of the chemical sodium(1+); potassium(1+) [PMID 9023774, 9230439, 9452476, 9831708, 10025409, 10219239 and 51 more].
RYR2 controls transport of the chemical calcium(2+) [PMID 2298749, 2321095, 2536303, 7588753, 8809036, 9395096 and 10 more].
Each of SCN5A, SCNN1A, SCNN1B, SCNN1D, SCNN1G controls transport of the chemical sodium(1+) [PMID 1309946, 1325650, 7720699, 8626462, 8987816, 9037075 and 38 more].
SLC8A1 controls transport of the chemical calcium(2+), sodium(1+) [PMID 1374913, 8021246, 12406570, 20298697, 26421717].
Each of SNTA1, SNTB1, SNTB2 controls transport of the chemical sodium(1+).
Found in complexes with one another: ATP1A1, ATP1A2, ATP1A3, ATP1A4, ATP1B1, ATP1B2, ATP1B3, FXYD2 [PMID 14681455, 18075585, 19542013, 21228272, 25772291, 35803952 and 1 more].
Found in complexes with one another: ABCC8, ABCC9, KCNJ11, KCNJ8 [PMID 9182806, 9382894, 9488482, 9831708, 10194514, 14681455 and 6 more].
Found in complexes with one another: SCN5A, SNTA1, SNTB1, SNTB2 [PMID 14681455, 19899002, 29068540].
Found in complexes with one another: ALG10B, KCNE2, KCNH2 [PMID 10219239, 14681455].
Found in complexes with one another: CACNA1C, CACNA2D2, CACNB1.
Found in complexes with one another: CACNA1G, CACNA1H.
Found in complexes with one another: DLG1, KCNA5.
Found in complexes with one another: KCND3, KCNIP2.
Found in complexes with one another: KCNE1, KCNQ1 [PMID 12623297, 14681455, 20974964, 25037568].
Found in complexes with one another: KCNJ2, KCNJ4.
Found in complexes with one another: KCNJ3, KCNJ5 [PMID 9478984, 9765280, 14681455].
Found in complexes with one another: TPM1, TPM2.

Genes (45): ABCC8, ABCC9, ALG10B, ATP1A1, ATP1A2, ATP1A3, ATP1A4, ATP1B1, ATP1B2, ATP1B3, CACNA1C, CACNA1G, CACNA1H, CACNA2D2, CACNB1, DLG1, FXYD2, HCN4, KCNA5, KCND3, KCNE1, KCNE2, KCNH2, KCNIP2, KCNJ11, KCNJ2, KCNJ3, KCNJ4, KCNJ5, KCNJ8, KCNK1, KCNQ1, RYR2, SCN5A, SCNN1A, SCNN1B, SCNN1D, SCNN1G, SLC8A1, SNTA1, SNTB1, SNTB2, TPM1, TPM2, TRPV5
Small molecules (3): calcium(2+); potassium(1+); sodium(1+)